Organism: Lactobacillus plantarum WCFS1
Source: RegPrecise 3
Regulator type: RNA regulatory element
Size: 2 genes in 2 operons
Method: comparative genomics reconstruction; positions are relative to the first gene's start codon

Regulated operons:
Operon brnQ
  Element: CAAACACGCCGATGA... at -349 (score 87.8)
  brnQ (lp_3466): Branched-chain amino acid transport system carrier protein
Operon ileS
  Element: ATTGAATGTATTGAG... at -284 (score 97.1)
  ileS (lp_2187): Isoleucyl-tRNA synthetase (EC 6.1.1.5)

Regulon: T-box(Ile) regulon
Biological process: Amino acid metabolism
Effector: Ile-tRNA
Regulator family: RF00230
Regulog: T-box(Ile) - Lactobacillaceae
